# Brain-specific SWI/SNF SMARCA2 variant
Type: complex
Organism: Homo sapiens
Identifier: SIGNOR-C485
Members: ARID1A, ACTL6B, SMARCA2, ACTB, SMARCB1, SMARCC2, SMARCD2, SMARCE1

Curated causal relations that act on it:
- ACTB (Actin, cytoplasmic 1) is a component of Brain-specific SWI/SNF SMARCA2 variant (complex).
  Evidence (PMID 11790558; Homo sapiens, brain): Whereas chromatin-remodeling complexes are generally thought to promote gene expression, recent genetic and biochemical studies suggest that the SWI/SNF complex may also be involved in transcriptional repression . The subunit composition of the different human complexes that belong to this family is listed in Table 1. Several of the subunits, including SNF5/INI1, are common to all complexes and may constitute its core.
- ACTL6B (Actin-like protein 6B) is a component of Brain-specific SWI/SNF SMARCA2 variant (complex).
  Evidence (PMID 11790558; Homo sapiens, brain): Whereas chromatin-remodeling complexes are generally thought to promote gene expression, recent genetic and biochemical studies suggest that the SWI/SNF complex may also be involved in transcriptional repression . The subunit composition of the different human complexes that belong to this family is listed in Table 1. Several of the subunits, including SNF5/INI1, are common to all complexes and may constitute its core.
- ARID1A (AT-rich interactive domain-containing protein 1A) is a component of Brain-specific SWI/SNF SMARCA2 variant (complex).
  Evidence (PMID 11790558; Homo sapiens, brain): Whereas chromatin-remodeling complexes are generally thought to promote gene expression, recent genetic and biochemical studies suggest that the SWI/SNF complex may also be involved in transcriptional repression . The subunit composition of the different human complexes that belong to this family is listed in Table 1. Several of the subunits, including SNF5/INI1, are common to all complexes and may constitute its core.
- SMARCA2 (SWI/SNF-related matrix-associated actin-dependent regulator of chromatin subfamily A member 2) is a component of Brain-specific SWI/SNF SMARCA2 variant (complex).
  Evidence (PMID 11790558; Homo sapiens, brain): Whereas chromatin-remodeling complexes are generally thought to promote gene expression, recent genetic and biochemical studies suggest that the SWI/SNF complex may also be involved in transcriptional repression . The subunit composition of the different human complexes that belong to this family is listed in Table 1. Several of the subunits, including SNF5/INI1, are common to all complexes and may constitute its core.
- SMARCB1 (SWI/SNF-related matrix-associated actin-dependent regulator of chromatin subfamily B member 1) is a component of Brain-specific SWI/SNF SMARCA2 variant (complex).
  Evidence (PMID 11790558; Homo sapiens, brain): Whereas chromatin-remodeling complexes are generally thought to promote gene expression, recent genetic and biochemical studies suggest that the SWI/SNF complex may also be involved in transcriptional repression . The subunit composition of the different human complexes that belong to this family is listed in Table 1. Several of the subunits, including SNF5/INI1, are common to all complexes and may constitute its core.
- SMARCC2 (SWI/SNF complex subunit SMARCC2) is a component of Brain-specific SWI/SNF SMARCA2 variant (complex).
  Evidence (PMID 11790558; Homo sapiens, brain): Whereas chromatin-remodeling complexes are generally thought to promote gene expression, recent genetic and biochemical studies suggest that the SWI/SNF complex may also be involved in transcriptional repression . The subunit composition of the different human complexes that belong to this family is listed in Table 1. Several of the subunits, including SNF5/INI1, are common to all complexes and may constitute its core.
- SMARCD2 (SWI/SNF-related matrix-associated actin-dependent regulator of chromatin subfamily D member 2) is a component of Brain-specific SWI/SNF SMARCA2 variant (complex).
  Evidence (PMID 11790558; Homo sapiens, brain): Whereas chromatin-remodeling complexes are generally thought to promote gene expression, recent genetic and biochemical studies suggest that the SWI/SNF complex may also be involved in transcriptional repression . The subunit composition of the different human complexes that belong to this family is listed in Table 1. Several of the subunits, including SNF5/INI1, are common to all complexes and may constitute its core.
- SMARCE1 (SWI/SNF-related matrix-associated actin-dependent regulator of chromatin subfamily E member 1) is a component of Brain-specific SWI/SNF SMARCA2 variant (complex).
  Evidence (PMID 11790558; Homo sapiens, brain): Whereas chromatin-remodeling complexes are generally thought to promote gene expression, recent genetic and biochemical studies suggest that the SWI/SNF complex may also be involved in transcriptional repression . The subunit composition of the different human complexes that belong to this family is listed in Table 1. Several of the subunits, including SNF5/INI1, are common to all complexes and may constitute its core.